Reaction: GDP-L-fucose + beta-D-Galactosyl-1,6-N-acetyl-beta-D-glucosamine <-> GDP + 1,6-beta-D-Galactosyl-(alpha-1,2-L-fucosyl)-N-acetyl-D-glucosamine (SABIO-RK)

Sus scrofa: galactoside 2-alpha-L-fucosyltransferase (EC 2.4.1.69), FUT2 (Q10982). Source: Enzymatic properties of the beta-galactoside alpha 1 leads to 2 fucosyltransferase from porcine submaxillary gland (PMID 7372640).
  - beta-D-Galactosyl-1,6-N-acetyl-beta-D-glucosamine + GDP-L-fucose => 1,6-beta-D-Galactosyl-(alpha-1,2-L-fucosyl)-N-acetyl-D-glucosamine + GDP; tissue submaxillary gland; cofactor Mn2+; rate law Rapid equilibrium random; pH 6, 37 °C; concentration(Mn2+) 0.02 M, concentration(GDP-L-fucose) 1e-05 M, Km(beta-D-Galactosyl-1,6-N-acetyl-beta-D-glucosamine) 0.00256 M